Biosynthetic pathways of germacrene A in Y
Engineering Yarrowia lipolytica for high-level β-elemene production via combinatorial metabolic strategies. Mingyu Dai, et al. Synth Syst Biotechnol. 2025 Dec;10(4). PMC12271781, F1

Schematic diagram of biosynthetic pathways of germacrene A in Y. lipolytica
